reparixin
Homo sapiens, Comparative Toxicogenomics Database, MeSH C490707

Reparixin results in decreased activity of protein:
- CXCL8 (PMID 15652230)

Interactions in context:
- reparixin inhibits the reaction [[sodium arsenite results in increased abundance of Arsenic] which results in increased phosphorylation of AKT1 protein] (PMID 33396024)
- reparixin affects the reaction [[sodium arsenite results in increased abundance of Arsenic] which affects the expression of CCND1 protein] (PMID 33396024)
- reparixin inhibits the reaction [[sodium arsenite results in increased abundance of Arsenic] which results in increased expression of CD44 protein] (PMID 33396024)
- reparixin inhibits the reaction [[sodium arsenite results in increased abundance of Arsenic] which results in decreased expression of CDH1 protein] (PMID 33396024)
- reparixin inhibits the reaction [CXCL8 protein results in increased expression of CEACAM8 protein] (PMID 15652230)
- reparixin inhibits the reaction [CXCL8 protein results in increased expression of IL1B mRNA] (PMID 15652230)
- reparixin inhibits the reaction [CXCL8 protein results in increased expression of ITGAM protein] (PMID 15652230)
- reparixin inhibits the reaction [CXCL8 protein results in increased secretion of MMP9 protein] (PMID 15652230)
- reparixin binds to and results in decreased activity of CXCR1 protein (PMID 15282370, 15652230)
- reparixin binds to and results in decreased activity of CXCR2 protein (PMID 15652230)
- reparixin affects the reaction [[sodium arsenite results in increased abundance of Arsenic] which affects the phosphorylation of ERBB2 protein] (PMID 33396024)
- reparixin inhibits the reaction [[sodium arsenite results in increased abundance of Arsenic] which results in increased phosphorylation of MAPK1 protein] (PMID 33396024)
- reparixin inhibits the reaction [[sodium arsenite results in increased abundance of Arsenic] which results in increased phosphorylation of MAPK3 protein] (PMID 33396024)
- reparixin affects the reaction [[sodium arsenite results in increased abundance of Arsenic] which affects the expression of PCNA protein] (PMID 33396024)
- reparixin inhibits the reaction [[sodium arsenite results in increased abundance of Arsenic] which results in increased expression of SNAI1 protein] (PMID 33396024)
- reparixin inhibits the reaction [[sodium arsenite results in increased abundance of Arsenic] which results in increased expression of SNAI2 protein] (PMID 33396024)
- reparixin inhibits the reaction [[sodium arsenite results in increased abundance of Arsenic] which results in increased phosphorylation of STAT3 protein] (PMID 33396024)
- reparixin inhibits the reaction [[sodium arsenite results in increased abundance of Arsenic] which results in increased expression of TWIST1 protein] (PMID 33396024)
- reparixin inhibits the reaction [[sodium arsenite results in increased abundance of Arsenic] which results in increased expression of VIM protein] (PMID 33396024)

Effects on cell and tissue processes:
- reparixin affects the reaction [[sodium arsenite results in increased abundance of Arsenic] which affects wound healing, spreading of cells], in Urothelium, Epithelial Cells, Cell Line, Transformed (PMID 33396024)
